TAF1A: pathway-derived functional interactions
Reactome functional interaction network. Organism: Homo sapiens.

TAF1A acts on and is acted on by [activation, catalysis] H3-3A, H3C1, H3C15, H4C1.
TAF1A is acted on by [activation, same complex, shared input] ERCC6, TTF1.
TAF1A is acted on by [activation] CBX3, CHD3, CHD4, EHMT2, GSK3B, HDAC1, HDAC2, MBD3, MTA1, MTA2, MTA3, RBBP4, RBBP7.
TAF1A is acted on by [catalysis, same complex, shared input] KAT2B.
TAF1A is acted on by [catalysis] SIRT1.
TAF1A is functionally linked, without direction, to [same complex, shared input] BAZ1B, CAVIN1, CCNH, CDK7, DDX21, DEK, EP300, ERCC2, ERCC3, GTF2H1, GTF2H2, GTF2H3, GTF2H4, GTF2H5, KAT2A, MNAT1, MYBBP1A, MYO1C, POLR1A, POLR1B, POLR1C, POLR1D, POLR1E, POLR1F, POLR1G, POLR1H, POLR2E, POLR2F, POLR2H, POLR2K, POLR2L, RRN3, SF3B1, SMARCA5, TAF1B, TAF1C, TAF1D, TBP, UBTF.
TAF1A is functionally linked, without direction, to [shared input] ACTB.